# 5-amino-2-oxopentanoate:2-oxoglutarate aminotransferase
KEGG reaction R03243

Equation:
L-Histidinol phosphate + 2-Oxoglutarate <=> 3-(Imidazol-4-yl)-2-oxopropyl phosphate + L-Glutamate

Compounds:
L-Glutamate (C00025, C5H9NO4)
2-Oxoglutarate (C00026, C5H6O5)
L-Histidinol phosphate (C01100, C6H12N3O4P)
3-(Imidazol-4-yl)-2-oxopropyl phosphate (C01267, C6H9N2O5P)

Substrate-product pairs:
L-Glutamate / 2-Oxoglutarate (RC00006)
L-Histidinol phosphate / 3-(Imidazol-4-yl)-2-oxopropyl phosphate (RC00888)

Pathways:
Histidine metabolism (map00340)
Metabolic pathways (map01100)
Biosynthesis of secondary metabolites (map01110)
Biosynthesis of amino acids (map01230)

Modules:
Histidine biosynthesis, PRPP => histidine (M00026)

Enzymes:
histidinol-phosphate transaminase (EC 2.6.1.9)

Orthologs:
histidinol-phosphate aminotransferase (hisC, K00817): budding yeast HIS5; Arabidopsis HISN6B, HPA1; E. coli hisC

Cross-references:
RHEA: 23747
